Protein: ARHGEF7 (Rho guanine nucleotide exchange factor 7)
Organism: Homo sapiens
Source: PhosphoSitePlus regulatory sites
Protein type: GEF; GEF, Rac/Rho; Motility/polarity/chemotaxis
UniProt: Q14155-1

Modified sites with a known effect (10):
- S340 phosphorylation: LSASPRMsGFIYQGK | domain PH | function: activity, induced; molecular association, regulation | protein binding: RAC1 (induced) | note: O2 production increased, Nox1 activity upregulated | PMID 24792722
- Y442 phosphorylation: PAPLTPAyHTLPHPS | function: molecular association, regulation | process: carcinogenesis, induced; cell motility, induced; cell motility, altered | protein binding: DYN2 (induced); GIT1 (disrupted) | PMID 20375009; 34582006
- S516 phosphorylation: RKPERKPsDEEFASR | domain RhoGEF67_u2 | function: molecular association, regulation | process: cytoskeletal reorganization | protein binding: KCC2 (induced) | note: increased increase number of dendritic spines and synapses | PMID 26056138
- S518 phosphorylation: LSASPRMsGFIYQGK | domain PH | process: exocytosis, induced | note: dopamine release | PMID 25009260
- S525 phosphorylation: EEFASRKsTAALEED | domain RhoGEF67_u2 | function: activity, induced | process: cytoskeletal reorganization | note: S525/T526 phosphorylation regulates Rac1 activation and growth cone extension/retraction. | PMID 14557270
- T526 phosphorylation: EFASRKStAALEEDA | domain RhoGEF67_u2 | function: activity, induced; molecular association, regulation | process: cell motility, altered; cytoskeletal reorganization | protein binding: ARHGAP13 (disrupted) | PMID 14557270; 25150978
- Y620 phosphorylation: PAPLTPAyHTLPHPS | function: activity, induced; molecular association, regulation | process: cell growth, altered | protein binding: EGFR (induced); CDC42 iso1 (induced); Cbl-b (induced) | note: GEF activity for Cdc42 | PMID 16892055
- S703 phosphorylation: EEFASRKsTAALEED | domain RhoGEF67_u2 | function: activity, induced; molecular association, regulation | process: cytoskeletal reorganization | protein binding: RAP1GDS1 (disrupted) | note: activates ARHGEF7's exchange activity on Rac1 | PMID 16954223
- T704 phosphorylation: EFASRKStAALEEDA | domain RhoGEF67_u2 | function: activity, induced; molecular association, regulation | process: cytoskeletal reorganization | protein binding: RAP1GDS1 (disrupted) | note: activates ARHGEF7's exchange activity on Rac1 | PMID 16954223
- S761 phosphorylation: DSLGRRSsLSRLEPS | process: exocytosis, induced | note: dopamine release | PMID 25009260
